mmu-miR-1195
Mus musculus, miRTarBase

Content: experimentally tested microRNA to target interactions; genes are those of the organism named

Weak evidence from HITS-CLIP, PMID 21258322 (307):
2810021J22Rik, 6030458C11Rik, 9330159F19Rik, Abi2, Acer1, Aco1, Afap1, Ajuba, Akap5, Akap8, Angptl7, Ap3s2, Aptx, Aqp7, Arvcf, Atf7, Bace1, Bach2, Bbs1, Birc5, Bloc1s3, Bpnt1, Brat1, Bysl, C2cd2l,
Ca8, Cass4, Cbfa2t2, Cbln3, Ccdc127, Ccdc157, Cd93, Cdc14b, Cdnf, Cdr2l, Cds2, Cep97, Cercam, Cnih4, Commd7, Commd8, Coq3, Cracr2b, Cst6, Ctps2, Cwc25, Cyb5d2, Cyld, D17H6S53E, Dars2,
Ddhd2, Depdc5, Dhx37, Dll3, Dnase2a, Dph7, Dqx1, Dynll1, Dzip1l, Ebna1bp2, Edaradd, Efr3b, Eif4g2, Elovl7, Epb42, Ercc6, Exosc4, Fadd, Fam161b, Fam227a, Fbxl17, Fbxo43, Fitm2, Fut4, Fzd7,
Gaa, Gal3st3, Gata5, Gdf3, Gdpgp1, Gfpt1, Gipc1, Git2, Gje1, Gls, Glt8d1, Gm14137, Gm5113, Gm7616, Gng2, Gngt1, Gnl3l, Gpalpp1, Gpcpd1, Gpr157, Gpr68, Gtpbp3, H2-T24, Helb, Hnrnpab,
Hnrnpc, Iba57, Ift46, Ift56, Igfbpl1, Il17rd, Il1rl1, Intu, Iqcg, Isg20l2, Itsn1, Kbtbd2, Kcnj10, Kcnk6, Kif15, Kif24, Knop1, Krt222, Ldlrad2, Lix1, Lpp, Lrp4, Lrrc39, Lrrc58, Lrrn4cl,
Luc7l2, Man2a2, Map3k20, Mbd4, Mcc, Mcm5, Mdc1, Med18, Mga, Mllt11, Mmp25, Mrgprb1, Mrpl15, Mrpl17, Mrpl35, Mrpl40, Mzt1, N4bp2l2, Ncan, Ncbp3, Nfat5, Nkiras1, Nmrk2, Noc3l, Nploc4,
Nrcam, Ntf5, Nucleolin, Olr1, Onecut3, Ooep, Orc4, Osbpl8, Ostf1, P2rx7, P2ry4, Paqr5, Paxip1, Pcdhb13, Pclaf, Pctp, Pde4c, Pdxk, Pex13, Pfkl, Pigm, Pigv, Pik3c2b, Pin1, Plekhh1,
Plin3, Pnoc, Pnpla3, Polr3gl, Ppfia3, Ppih, Ppm1k, Prdm9, Prpf4, Psmb11, Ptpn2, Rab11b, Rac2, Ranbp17, Ranbp3l, Rasal2, Rasl12, Rbak, Rbm11, Rbm34, Rbm41, Rbms2, Rdh13, Rfxank, Riok3,
Rmi2, Rnd1, Rpl31, Rragd, Rrp1b, Rsad1, Saysd1, Scd4, Scn2b, Sco1, Sec22c, Sema4b, Senp5, Sgk3, Sgms2, Siral2, Slc12a8, Slc15a1, Slc25a27, Slc25a51, Slc27a1, Slc28a3, Slc2a4, Slc35d2, Slc35e1,
Slc35e2, Slc38a6, Slc39a1, Slc6a20b, Slc7a14, Smco1, Smpd4, Smtnl2, Soat1, Sod2, Sox7, Spib, Srxn1, Stat1, Stk11ip, Ston2, Strbp, Stxbp5l, Supt7l, Syt15, Tapbp, Tars2, Tbl1xr1, Tbx20, Tcf25,
Tfcp2, Thap2, Thoc6, Tigd3, Tiprl, Tle2, Tln2, Tmem263, Tmem69, Tmx4, Tnfaip6, Tnfsf10, Tor1aip2, Tox4, Tpmt, Trim27, Trim36, Trmt10a, Trub1, Tspyl1, Ttc5, Ttyh1, Tubb5, Tyr, Ubac1,
Ube2j2, Ube2n, Ube2v2, Uevld, Ufd1, Utp23, Vamp3, Vav1, Vsig10, Vwa7, Wdr25, Xpo1, Xpo7, Xrcc2, Zbtb8a, Zdhhc3, Zfp113, Zfp317, Zfp322a, Zfp329, Zfp37, Zfp385c, Zfp446, Zfp459, Zfp558,
Zfp697, Zfp799, Zfp830, Zfp874b, Zfp882, Zfp933, Zmat3

Weak evidence from HITS-CLIP, PMID 23142080 (7):
- Creb1 (cAMP responsive element binding protein 1)
- Dzank1 (double zinc ribbon and ankyrin repeat domains 1)
- Zfp780b (zinc finger protein 780B)
- Hnf1a (HNF1 homeobox A)
- Vezt (vezatin, adherens junctions transmembrane protein)
- Csnk1g1 (casein kinase 1, gamma 1)
- A4galt (alpha 1,4-galactosyltransferase)

Weak evidence from HITS-CLIP, PMID 23597149 (4):
- Airim (AFG2 interacting ribosome maturation factor)
- Atad2 (ATPase family, AAA domain containing 2)
- Nucks1 (nuclear casein kinase and cyclin-dependent kinase substrate 1)
- Rad1 (RAD1 checkpoint DNA exonuclease)

Weak evidence from HITS-CLIP, PMID 25083871 (26):
- A130010J15Rik (RIKEN cDNA A130010J15 gene)
- Apod (apolipoprotein D)
- Arhgap19 (Rho GTPase activating protein 19)
- Ca9 (carbonic anhydrase 9)
- Ctsa (cathepsin A)
- Elf1 (E74 like ETS transcription factor 1)
- Eno2 (enolase 2, gamma neuronal)
- Galntl6 (UDP-N-acetyl-alpha-D-galactosamine:polypeptide N-acetylgalactosaminyltransferase-like 6)
- Hmgb2 (high mobility group box 2)
- Irgm2 (immunity-related GTPase family M member 2)
- Kl (klotho)
- Mroh1 (maestro heat-like repeat family member 1)
- Nxnl1 (nucleoredoxin-like 1)
- Pfas (phosphoribosylformylglycinamidine synthase (FGAR amidotransferase))
- Rchy1 (ring finger and CHY zinc finger domain containing 1)
- Rps3 (ribosomal protein S3)
- Sema3e (sema domain, immunoglobulin domain (Ig), short basic domain, secreted, (semaphorin) 3E)
- Slc3a2 (solute carrier family 3 (activators of dibasic and neutral amino acid transport), member 2)
- Slc8b1 (solute carrier family 8 (sodium/lithium/calcium exchanger), member B1)
- Slc9d1 (solute carrier family 9 member D1)
- Spg21 (SPG21, maspardin)
- Tcof1 (treacle ribosome biogenesis factor 1)
- Tnfrsf10b (tumor necrosis factor receptor superfamily, member 10b)
- Usp45 (ubiquitin specific petidase 45)
- Zc3hav1l (zinc finger CCCH-type, antiviral 1-like)
- Zfp422 (zinc finger protein 422)
